MNXR111607: R08024

Reaction: naringin (MNXM1371333) = naringin chalcone (MNXM7589)
Mass and charge balanced.
Compounds:
- naringin (MNXM1371333; chebi:28819), C27H32O14, charge 0, SMILES C[C@@H]1O[C@@H](O[C@H]2[C@H](OC3=CC(O)=C4C(=O)C[C@@H](C5=CC=C(O)C=C5)OC4=C3)O[C@H](CO)[C@@H](O)[C@@H]2O)[C@H](O)[C@H](O)[C@H]1O
- naringin chalcone (MNXM7589; chebi:80492), C27H32O14, charge 0, SMILES C[C@@H]1O[C@@H](O[C@H]2[C@H](OC3=CC(O)=C(C(=O)/C=C/C4=CC=C(O)C=C4)C(O)=C3)O[C@H](CO)[C@@H](O)[C@@H]2O)[C@H](O)[C@H](O)[C@H]1O

The same reaction in each source database:
- KEGG R08024: Naringin chalcone <=> Naringin
- ModelSEED rxn07814 (R08024): H+ + Naringin chalcone = Naringin
